L-glutamate biosynthesis II

Source: MetaCyc pathway diagram

Identifier: GLUTAMATE-SYN2-PWY

Processes:
1. H+ + NAD(P)H + ammonium + 2-oxoglutarate <=> glu + H2O + NAD(P)+
   catalysed by: GDH (inhibited by GTP); glutamate dehydrogenase (inhibited by citrate, ammonia, oxaloacetate); glutamate dehydrogenase; GDH; Gdh
